VAV1: innate immunity interactions
Curated in InnateDB. Organism: Homo sapiens.

Complex of 3 interactors (phosphorylation; CHUK as enzyme, NFKBIA as enzyme target). coimmunoprecipitation, T cell, T-lymphocyte cell line, PMID 12626540
GRB2 interacts with VAV1 (physical association). anti bait coimmunoprecipitation, B cell, plasmacytoma cell line, PMID 9013873; affinity chromatography technology, PMID 7809090; affinity chromatography technology, PMID 9013873; affinity chromatography technology, PMID 8900182
IL6ST interacts with VAV1 (physical association). pull down, B cell, plasmacytoma cell line, PMID 9013873
MAPK1 interacts with VAV1 (physical association). anti bait coimmunoprecipitation, B cell, plasmacytoma cell line, PMID 9013873; affinity chromatography technology, PMID 9013873; affinity chromatography technology, PMID 8900182
PIK3R1 physically interacts with VAV1 (physical interaction). coimmunoprecipitation, myeloblast, promyelocytic leukemia cell line, PMID 11331248; pull down, PMID 9891995; pull down, PMID 9162069
Phosphorylation of VAV1 by HRAS (phosphorylation; HRAS as enzyme, VAV1 as enzyme target). protein kinase assay, PMID 8554611
Phosphorylation of VAV1 by SYK (phosphorylation; VAV1 as enzyme target, SYK as enzyme). protein kinase assay, myeloblast, promyelocytic leukemia cell line, PMID 11331248
VAV1 interacts with EGR1 (physical association; VAV1 dna). chromatin immunoprecipitation array, monocyte, peripheral blood, PMID 19374776
VAV1 interacts with ITGAM (physical association; ITGAM dna). chromatin immunoprecipitation assay, promyelocytic leukemia cell line, PMID 19747912; electrophoretic mobility supershift assay, promyelocytic leukemia cell line, PMID 19747912
VAV1 interacts with LCP2 (physical association). gst pull down, PMID 15388330; gst pull down, myeloblast, promyelocytic leukemia cell line, PMID 11331248; coimmunoprecipitation, PMID 9846482; pull down, PMID 8703037
VAV1 interacts with MERTK (physical association). pull down, PMID 12920122; two hybrid, PMID 12920122
VAV1 interacts with SPI1 (physical association). anti bait coimmunoprecipitation, promyelocytic leukemia cell line, PMID 19747912; affinity chromatography technology, PMID 19747912
VAV1 physically interacts with CBL (physical interaction). coimmunoprecipitation, myeloblast, promyelocytic leukemia cell line, PMID 11331248; far western blotting, PMID 9200440; pull down, PMID 9200440
VAV1 physically interacts with CHUK (physical interaction). coimmunoprecipitation, T cell, T-lymphocyte cell line, PMID 12626540
VAV1 physically interacts with SYK (physical interaction). gst pull down, myeloblast, promyelocytic leukemia cell line, PMID 11331248; coimmunoprecipitation, myeloblast, promyelocytic leukemia cell line, PMID 11331248; enzymatic study, PMID 11331248; two hybrid, PMID 8986718; pull down, PMID 8986718; two hybrid, PMID 11262396
VAV1 physically interacts with TYK2 (physical interaction). coimmunoprecipitation, B cell, Burkitt lymphoma cell line, PMID 9038355